Curated chemical-gene interactions, Comparative Toxicogenomics Database
Organism: Channa striata

The compound results in increased activity of protein:
- CAT (PMID 38348707)

Effects on cell and tissue processes:
- the compound results in increased apoptotic chromosome condensation, in Liver (PMID 38348707)
- the compound affects cholesterol metabolic process, in Muscles (PMID 38348707)
- the compound affects cholesterol metabolic process, in Liver (PMID 38348707)
- the compound affects cholesterol metabolic process, in Ovary (PMID 38348707)
- the compound affects cholesterol metabolic process, in Testis (PMID 38348707)
- [the compound affects cholesterol metabolic process] which results in decreased abundance of Cholesterol, in Muscles (PMID 38348707)
- [the compound affects cholesterol metabolic process] which results in decreased abundance of Cholesterol, in Liver (PMID 38348707)
- [the compound affects cholesterol metabolic process] which results in decreased abundance of Cholesterol, in Ovary (PMID 38348707)
- [the compound affects cholesterol metabolic process] which results in decreased abundance of Cholesterol, in Testis (PMID 38348707)
- the compound affects estrogen metabolic process, in Blood (PMID 39178970)
- [the compound affects estrogen metabolic process] which results in increased abundance of Estradiol, in Blood (PMID 39178970)
- the compound results in decreased female gonad development, in Ovary (PMID 38348707)
- the compound results in decreased gamete generation, in Gonads (PMID 39178970)
- the compound affects glutathione metabolic process, in Liver (PMID 38348707)
- [the compound affects glutathione metabolic process] which results in increased abundance of Glutathione, in Liver (PMID 38348707)
- the compound results in increased glutathione peroxidase activity, in Liver (PMID 38348707)
- the compound results in decreased glutathione transferase activity, in Liver (PMID 38348707)
- the compound results in increased inflammatory response, in Muscles (PMID 38348707)
- the compound results in increased lipid oxidation, in Liver (PMID 38348707)
- [the compound results in increased lipid oxidation] which results in increased abundance of Malondialdehyde, in Liver (PMID 38348707)
- the compound results in increased necrotic cell death, in Liver (PMID 38348707)
- the compound results in increased necrotic cell death, in Muscles (PMID 38348707)
- the compound results in increased superoxide metabolic process, in Liver (PMID 38348707)
- the compound affects testosterone biosynthetic process, in Blood (PMID 39178970)
- [the compound affects testosterone biosynthetic process] which results in decreased abundance of Testosterone, in Blood (PMID 39178970)
- the compound results in decreased translation, in Muscles (PMID 38348707)
- the compound results in decreased translation, in Liver (PMID 38348707)
- the compound results in decreased translation, in Ovary (PMID 38348707)
- the compound results in decreased translation, in Testis (PMID 38348707)

Compound: bisphenol S (MeSH C543008)
